Text mining of the figure suggests these Homo sapiens genes: STAT3, TYK2, JAK2, PIM1, CHEK1, CDK1, ATR, MST1, FGF2

Caption: The diagram illustrates how propofol regulates calcium signaling, the JAK-STAT3 pathway, and cell cycle to interfere with inflammatory cytokine release, cell proliferation, and apoptosis. Left: Cytokine signaling—Cytokines bind to receptors, activating TYK2/JAK2 phosphorylation and driving STAT3 nuclear translocation. STAT3 regulates BCL-2 (anti-apoptosis), e-Myc/CD25A (G1-to-S phase progression), and WAF1 (growth arrest). Middle: Calcium signaling and cell cycle—Piezo channels mediate Ca2+ influx, activating CaMKII. This regulates HIF1α transcription/translation and, via abnormal CheK1/Cdk1 phosphorylation (involving Atr), induces regeneration failure. Right: Inflammatory cascade—Ca2+-CaMKII activates ETS1 and the MST1/2-Rac1 pathway, promoting inflammatory cytokine secretion. Propofol interferes with abnormal signaling by targeting membrane phospholipids and Piezo channels
Paper: Advances in research on propofol-induced postoperative cognitive dysfunction via Piezo channels. Han Xue, et al. Front Mol Neurosci. 2025;18(NA). PMC12497585, F5
Pathway figure: Diagram illustrates how propofol regulates calcium signaling, the JAK-STAT3 pathway, and cell cycle to interfere with inflammatory cytokine release, cell proliferation, and apoptosis
